Regulated entity: PTPRC
Type: protein
Organism: Homo sapiens
Identifier: P08575
Protein name: Receptor-type tyrosine-protein phosphatase C

Curated causal relations that act on it:
1. CSK (Tyrosine-protein kinase CSK) up-regulates PTPRC by phosphorylation at Tyr1218 (MVSTFEQyQFLYDVI).
  Evidence (PMID 7507203; Homo sapiens, T-lymphocyte): Tyrosine phosphorylation of cd45 phosphotyrosine phosphatase by p50csk kinase creates a binding site for p56lck tyrosine kinase and activates the phosphatase.
2. CSNK2A1 (Casein kinase II subunit alpha) up-regulates PTPRC by phosphorylation at Ser1001 (SKESEHDsDESSDDD), Ser1005 (EHDSDESsDDDSDSE), Ser1009 (DESSDDDsDSEEPSK), Ser1004 (SEHDSDEsSDDDSDS).
  Evidence (PMID 10066810; Homo sapiens): Mutational analysis of ck2 consensus sites showed that the target for ck2 was in an acidic insert of 19 amino acids in the d2 domain, and ser to ala mutations at amino acids 965, 968, 969, and 973 abrogated ck2 phosphorylation of cd45. Ck2 phosphorylation increased cd45 activity 3-fold toward phosphorylated myelin basic protein,
3. CSNK2A2 (Casein kinase II subunit alpha') up-regulates the activity of PTPRC by phosphorylation at Ser1009 (DESSDDDsDSEEPSK), Ser1005 (EHDSDESsDDDSDSE), Ser1004 (SEHDSDEsSDDDSDS), Ser1001 (SKESEHDsDESSDDD).
  Evidence (PMID 10066810; Homo sapiens, JURKAT cell): Mutational analysis of CK2 consensus sites showed that the target for CK2 was in an acidic insert of 19 amino acids in the D2 domain, and Ser to Ala mutations at amino acids 965, 968, 969, and 973 abrogated CK2 phosphorylation of CD45. CK2 phosphorylation increased CD45 activity 3-fold toward phosphorylated myelin basic protein, and this increase was reversible by PP2A treatment.
4. AML1-ETO (fusion protein) represses the expression of PTPRC by transcriptional regulation (indirect).
  Evidence (PMID 22740448; Mus musculus, leukemia cell): Chromosome translocation 8q22;21q22 [t(8;21)] is commonly associated with acute myeloid leukemia (AML), and the resulting AML1-ETO fusion proteins are involved in the pathogenesis of AML. To identify novel molecular and therapeutic targets, we performed combined gene expression microarray and promoter occupancy (ChIP-chip) profiling using Lin(-)/Sca1(-)/cKit(+) cells, the major leukemia cell population, from an AML mouse model induced by AML1-ETO9a (AE9a).CD45, a protein tyrosine phosphatase and a negative regulator of cytokine/growth factor receptor and JAK/STAT signaling, is among those targets. Its expression is substantially down-regulated in leukemia cells. Consequently, JAK/STAT signaling is enhanced.